MNXR186763: reaction in the MetaNetX namespace

Reaction: Lysophosphatidylglycerols [side 1] = Lysophosphatidylglycerols [side 2]
Mass and charge balanced. Transport between compartments.

The same reaction in each source database:
- ModelSEED rxn46247: Lysophosphatidylglycerols [outside] = Lysophosphatidylglycerols [inside]
